Measured equilibrium constants and enthalpies of enzyme-catalysed reactions
2-phospho-D-glycerate(aq) = phosphoenolpyruvate(aq) + H2O(l)
  Akano R.; Biochem. Z.; 280 110 (1935).
  - K' 2.3, T 301.15 K, rating C
2-phospho-D-glycerate(aq) = phosphoenolpyruvate(aq) + H2O(l)
  Meyerhof O.; Oesper P.; J. Biol. Chem.; 179 1371 (1949). Method: chemical analysis and radioactivity. Buffer: bicarbonate.
  - K' 2.9, T 297.15 K, rating C
2-phospho-D-glycerate(aq) = phosphoenolpyruvate(aq) + H2O(l)
  Lowry O.H.; Passonneau J.V.; J. Biol. Chem.; 239 31 (1964). Method: fluorimetry. Buffer: imidazole (0.020 mol dm-3).
  - K' 4.6, T 311.15 K, pH 7.1, rating A
2-phospho-D-glycerate(aq) = phosphoenolpyruvate(aq) + H2O(l)
  57WOL/BAL Method: spectrophotometry.
  - K' 3.8, T 298.15 K, pH 8.08, rating A
  - K' 2.84, T 298.15 K, pH 6.5, rating A
  - K' 3.19, T 298.15 K, pH 7.28, rating A
  - K' 2.63, T 298.15 K, pH 6.03, pMg 2.1, rating A
  - K' 2.83, T 298.15 K, pH 6.04, pMg 2.1, rating A
  - K' 2.45, T 298.15 K, pH 6.08, pMg 2.1, rating A
  - K' 2.76, T 298.15 K, pH 6.08, pMg 2.1, rating A
  - K' 3.21, T 298.15 K, pH 6.23, pMg 2.1, rating A
  - K' 3.27, T 298.15 K, pH 6.23, pMg 2.1, rating A
  - K' 3.17, T 298.15 K, pH 6.29, pMg 2.1, rating A
  - K' 3.54, T 288 K, pH 7.5, pMg 2.1, rating A
  - K' 4.55, T 299.5 K, pH 7.5, pMg 2.1, rating A
  - K' 3.5, T 298.15 K, pH 6.5, pMg 3, rating A
  - K' 4.29, T 298.15 K, pH 7, pMg 3, rating A
  - K' 4.68, T 298.15 K, pH 7.5, pMg 3, rating A
  - K' 5.15, T 298.15 K, pH 8.5, pMg 3, rating A
  - K' 3.4, T 298.15 K, pH 6.5, pMg 2, rating A
  - K' 3.92, T 298.15 K, pH 7, pMg 2, rating A
  - K' 4.41, T 298.15 K, pH 8, pMg 2, rating A
  - K' 4.52, T 298.15 K, pH 8.5, pMg 2, rating A
  - K' 2.35, T 298.15 K, pH 6, rating A
  - K' 3.48, T 298.15 K, pH 6.88, rating A
  - K' 4.2, T 298.15 K, pH 8.08, rating A
  - K' 2.91, T 298.15 K, pH 6.5, rating A
  - K' 3.51, T 298.15 K, pH 6.9, rating A
  - K' 3.48, T 298.15 K, pH 7.28, rating A
  - K' 3.21, T 298.15 K, pH 6.29, pMg 2.1, rating A
  - K' 3.1, T 298.15 K, pH 6.34, pMg 2.1, rating A
  - K' 3.21, T 298.15 K, pH 6.34, pMg 2.1, rating A
  - K' 3.63, T 298.15 K, pH 6.49, pMg 2.1, rating A
  - K' 3.68, T 298.15 K, pH 6.49, pMg 2.1, rating A
  - K' 3.84, T 298.15 K, pH 6.55, pMg 2.1, rating A
  - K' 4.09, T 298.15 K, pH 6.74, pMg 2.1, rating A
  - K' 4.37, T 298.15 K, pH 6.74, pMg 2.1, rating A
  - K' 4.26, T 298.15 K, pH 6.78, pMg 2.1, rating A
  - K' 4.26, T 298.15 K, pH 6.84, pMg 2.1, rating A
  - K' 4.38, T 298.15 K, pH 7, pMg 2.1, rating A
  - K' 4.52, T 298.15 K, pH 7, pMg 2.1, rating A
  - K' 4.68, T 298.15 K, pH 7, pMg 2.1, rating A
  - K' 4.4, T 298.15 K, pH 7.12, pMg 2.1, rating A
  - K' 4.8, T 298.15 K, pH 7.12, pMg 2.1, rating A
  - K' 4.56, T 298.15 K, pH 7.38, pMg 2.1, rating A
  - K' 4.64, T 298.15 K, pH 7.38, pMg 2.1, rating A
  - K' 5, T 298.15 K, pH 7.38, pMg 2.1, rating A
  - K' 4.68, T 298.15 K, pH 7.46, pMg 2.1, rating A
  - K' 4.82, T 298.15 K, pH 7.46, pMg 2.1, rating A
  - K' 4.86, T 298.15 K, pH 7.46, pMg 2.1, rating A
  - K' 5.06, T 298.15 K, pH 7.88, pMg 2.1, rating A
  - K' 5.1, T 298.15 K, pH 7.88, pMg 2.1, rating A
  - K' 5.92, T 298.15 K, pH 7.88, pMg 2.1, rating A
  - K' 5.15, T 298.15 K, pH 7.94, pMg 2.1, rating A
  - K' 5.08, T 298.15 K, pH 8.25, pMg 2.1, rating A
  - K' 3.19, T 298.15 K, pH 6.5, rating A
  - K' 3.36, T 298.15 K, pH 6.34, pMg 2.1, rating A
  - K' 4, T 298.15 K, pH 6.84, pMg 2.1, rating A
  - K' 4.71, T 298.15 K, pH 7.85, pMg 2.1, rating A
  - K' 4.97, T 298.15 K, pH 8.25, pMg 2.1, rating A
  - K' 5, T 298.15 K, pH 8, pMg 3, rating A
  - K' 4.29, T 298.15 K, pH 7.5, pMg 2, rating A
  - K' 2.12, T 298.15 K, pH 5.92, rating A
  - K' 3.32, T 298.15 K, pH 6.23, pMg 2.1, rating A
  - K' 3.61, T 298.15 K, pH 6.55, pMg 2.1, rating A
  - K' 4.43, T 298.15 K, pH 7, pMg 2.1, rating A
  - K' 4.7, T 298.15 K, pH 7.38, pMg 2.1, rating A
  - K' 5.25, T 298.15 K, pH 7.88, pMg 2.1, rating A
  - K' 4.8, T 298.15 K, pH 7.16, pMg 2.1, rating A
  - K' 5.25, T 298.15 K, pH 8.25, pMg 2.1, rating A
  - K' 5.28, T 307.5 K, pH 7.5, pMg 2.1, rating A
  - K' 5.05, T 298.15 K, pH 8.25, pMg 2.1, rating A
  - K' 3.78, T 298.15 K, pH 6.43, pMg 2.1, rating A
  - K' 4.24, T 298.15 K, pH 6.84, pMg 2.1, rating A
  - K' 4.97, T 298.15 K, pH 7.16, pMg 2.1, rating A
  - K' 5.25, T 298.15 K, pH 7.85, pMg 2.1, rating A
  - K' 2.76, T 298.15 K, pH 6.13, pMg 2.1, rating A
  - K' 3.27, T 298.15 K, pH 8.08, rating A
  - K' 2.65, T 298.15 K, pH 6, pMg 2, rating A
  - K' 3.89, T 298.15 K, pH 7.28, rating A
  - K' 3.16, T 298.15 K, pH 6.9, rating A
  - K' 2.55, T 298.15 K, pH 6.13, pMg 2.1, rating A
  - K' 2.32, T 298.15 K, pH 5.92, rating A
  - K' 2.5, T 298.15 K, pH 6, pMg 3, rating A
  - K' 5.25, T 298.15 K, pH 7.94, pMg 2.1, rating A
2-phospho-D-glycerate(aq) = phosphoenolpyruvate(aq) + H2O(l)
  Warburg O.; Christian W.; Biochem. Z.; 310 384 (1941). Method: spectrophotometry. Buffer: bicarbonate and phosphate.
  - K' 1.43, T 293.15 K, pH 7.34, rating C
2-phospho-D-glycerate(aq) = phosphoenolpyruvate(aq) + H2O(l)
  Lohman K.; Meyerhof O.; Biochem. Z.; 273 60 (1934). Method: chemical analysis.
  - K' 0.39, T 293.15 K, rating C
  - K' 0.7, T 333.15 K, rating C
  - K' 0.33, T 273.15 K, rating C
  - K' 0.54, T 313.15 K, rating C

Thermodynamics of the reactions of phosphopyruvate hydratase (EC 4.2.1.11), NIST TECRDB.